A drug

[Properties]
- Formula: C22H27N3O5S
- Exact mass: 445.1671
- Mol weight: 445.5319

[Efficacy]
- Antidiabetic, Hypoglycemic

[Class]
- Antidiabetic agent
- DG01790  Sulfonamide hypoglycemic
- DG01734  Sulfonamide type sulfonylurea receptor agonist
- DG02044  Hypoglycemics
- DG01790  Sulfonamide hypoglycemic
- DG01734  Sulfonamide type sulfonylurea receptor agonist

This drug is Glisentide (INN).
KEGG drug D02428
Also called: Glypentide; Staticum (TN)

[Comment]
- Sulfonylurea (SU)

[Cross-references]
- CAS: 32797-92-5
- PubChem: 7849486
- ChEMBL: CHEMBL2105089
- LigandBox: D02428
- NIKKAJI: J19.879J
